Wnt5a: A Player in the Pathogenesis of Atherosclerosis and other Inflammatory Disorders
Wnt5a: A Player in the Pathogenesis of Atherosclerosis and other Inflammatory Disorders. Pooja M. Bhatt, et al. Atherosclerosis. ;237(1):155-162. PMC4252768, F1

In the absence of canonical Wnt, cytoplasmic β-catenin is phosphorylated by glycogen synthase kinase 3 (GSK3) and casein kinase 1α (CK1α). These form a recognition complex that recruits other components of the “destruction complex” – AXIN and adenomatous polyposis coli (APC), to ubiquitinate β-catenin for proteasomal degradation. Interaction of canonical Wnts with Frizzled receptors and LRP 5/6 at the cell surface leads to recruitment and activation of the disheveled (DSH) protein. Active DSH inhibits the “destruction complex” proteins by recruiting AXIN to the cell plasma membrane, which binds to the cytoplasmic side of receptor-related protein 5/6 (LRP 5/6) co-receptors. This inhibits the degradation complex, promotes the accumulation of β-catenin and its translocation to the nucleus. Increased levels of nuclear β-catenin leads to transcriptional activation of target genes via interaction with DNA-bound transcriptional factors like T-cell factor/lymphoid enhancer factor (TCF/LEF). The β-catenin-independent pathways are activated by non-canonical Wnt and specific combinations of Frizzled receptors. One branch of the non-canonical pathway involves the activation of small GTPases – Rho and Rac; the DSH–Rho and DSH-Rac GTPase complexes activate JUN N-terminal kinase (JNK) to regulate the cell polarity pathway (PCP). Another branch, when activated, leads to phospholipase C (PLC)-mediated increases in intracellular Ca2+ levels that further activates Ca2+/calmodulin-dependent protein kinase (CAMKII) and protein kinase C (PKC). Both of these kinases can activate the nuclear factor of activated T cells (NFAT) transcription factor to regulate gene expression. This signaling branch has been shown to mediate cell proliferation, migration and movement. Also, both CAMKII and PKC can block the canonical Wnt–β-catenin pathway by inhibiting β-catenin-dependent transcription of target genes.

Possible Homo sapiens genes, matched automatically to the figure's text: WNT5A, CTNNB1, RHO, APC, LRP6, LRP5, ROR2
Possible Mus musculus genes, matched automatically to the figure's text: Wnt5a, Ctnnb1, Rho, Apc, pcp, Lrp6, Lrp5, Ror2
